# Methylthioalkylmalate synthase 3, chloroplastic (MAM3, UniProt Q9FN52)

Organism: Arabidopsis thaliana
Cofactors: Manganese
EC: 2.3.3.17

## Reactions catalysed
2-Oxo-4-methylthiobutanoic acid + Acetyl-CoA + Water => 2-[(2'-methylsulfanyl)ethyl]malate + Coenzyme A + Hydrogen Ion

## Function
Determines the side chain length of aliphatic glucosinolate structures. Accepts all the omega-methylthio-2-oxoalkanoic acids needed to form the known C3 to C8 glucosinolates. Also able to convert pyruvate to citramalate, 2-oxoisovalerate to isopropylmalate, 4-methyl-2-oxopentanoate and 5-methyl-2-oxohexanoate for Leu-derived glucosinolates, 3-methyl-2-oxopentanoate for Ile-derived glucosinolates and phenylpyruvate to phenylethylglucosinolate.